Pathway figure: Regulation of presynaptic Cav channels by GSK-3
Paper: Control of neuronal ion channel function by glycogen synthase kinase-3: new prospective for an old kinase. Norelle C. Wildburger, et al. Front Mol Neurosci. 2012;5:80. PMC3397315, F2

Caption: Regulation of presynaptic Cav channels by GSK-3. Under low GSK-3 conditions the interaction of P/Q Cav channels with the SNARE complex is favored and Ca2+ flux and neurotransmitter release are enhanced; likewise, N-type Cav channel interaction with CPMP-2 is stabilized and axonal growth is stimulated. Opposite effects are expected upon high levels of GSK-3 induced, for example, by stimulation of semaphorin 3A signaling pathway.
